Target: RPS11
Organism: Homo sapiens
Identifier: P62280
Protein name: Small ribosomal subunit protein uS17

Regulation collected from pathway and interaction resources:
1. MAP3K1 (Mitogen-activated protein kinase kinase kinase 1) acts on RPS11 [PhosphoPoint, SPIKE; PMID 14743216, 17145710]
2. MAP3K14 (Mitogen-activated protein kinase kinase kinase 14) acts on RPS11 [HPRD, NetPath, PhosphoPoint, SPIKE, Wang; PMID 14743216, 17145710]
3. LRRK2 (Leucine-rich repeat serine/threonine-protein kinase 2) acts on RPS11 [IntAct, PhosphoSite, iPTMnet; PMID 24725412]
4. Signalling regulators without a cited paper, each activates RPS11: EIF1, EIF1AX, EIF2S2, EIF5, EIF5B, EIF6, RPS6KB1 [Wang]
5. Phosphorylation at Thr28 by LRRK2 [PhosphoSite]
6. Phosphorylation at Thr46 by LRRK2 [PhosphoSite]
7. Phosphorylation at Thr54 by LRRK2 [PhosphoSite]
8. Binding partners, no direction known: APP [HINT, InnateDB; PMID 21244100, 21832049]; RPL19 [HINT, Wang; PMID 23636399, 25901680, 25957688, 27665925, 29143818, 31080011, 31160784, 32268098, 32680882, 32687489, 33009412, 35271311, 36259929, 37020024, 37992713, 38227611]; RPS12 [HINT, Wang; PMID 20951136, 35271311]; RPS13 [HINT, Wang; PMID 23636399, 25901680, 25957688, 26155016, 27665925, 28723557, 28732596, 29143818, 29401259, 29875412, 31080011, 31160784, 32268098, 32680882, 32687489, 32744497, 32883864, 32908316, 32995777, 33009412, 33208940, 33908345, 34516797, 35271311, 35489072, 36259929, 36321656, 36951107, 37020024, 37733586, 37802027, 37992713, 38227611, 38287194, 38641729]; RPS14 [HINT, Wang; PMID 20951136, 28723557, 35271311]; RPS15A [HINT, Wang; PMID 23636399, 25901680, 25957688, 26155016, 27665925, 28723557, 28732596, 29143818, 29401259, 29875412, 31080011, 31160784, 32268098, 32680882, 32687489, 32744497, 32883864, 32908316, 32995777, 33009412, 33208940, 33289941, 33908345, 34516797, 35271311, 35489072, 35732735, 36259929, 36321656, 36951107, 37020024, 37733586, 37802027, 37992713, 38227611, 38287194, 38641729]; RPS16 [HINT, Wang; PMID 20951136, 35271311]; RPS17 [HINT, Wang; PMID 20951136, 35271311]; RPS19 [HINT, Wang; PMID 20951136, 35271311]; RPS20 [HINT, Wang; PMID 20951136, 35271311]; RPS21 [HINT, Wang; PMID 20951136, 35271311]; RPS23 [HINT, Wang; PMID 23636399, 25901680, 25957688, 26155016, 27665925, 28723557, 28732596, 29143818, 29401259, 29875412, 31080011, 31160784, 32268098, 32680882, 32687489, 32744497, 32883864, 32908316, 32995777, 33009412, 33208940, 33289941, 33908345, 34516797, 35489072, 35732735, 36259929, 36321656, 36951107, 37733586, 37802027, 37992713, 38227611, 38287194, 38641729]; RPS25 [HINT, Wang; PMID 20951136, 35271311]; RPS28 [HINT, Wang; PMID 20951136, 35271311]; RPS29 [HINT, Wang; PMID 20951136, 35271311]; RPS3A [HINT, Wang; PMID 28723557, 33961781, 35271311]; RPS4X [HINT, Wang; PMID 23636399, 25901680, 26155016, 27665925, 28723557, 28732596, 29143818, 29401259, 29875412, 31080011, 31160784, 32268098, 32680882, 32687489, 32744497, 32883864, 32908316, 32995777, 33009412, 33208940, 33289941, 33908345, 34516797, 35271311, 35489072, 35732735, 36259929, 36321656, 36951107, 37020024, 37733586, 37802027, 37992713, 38227611, 38287194, 38641729, 6188845]; RPS4Y1 [HINT, Wang; PMID 25957688, 31160784]; RPS7 [HINT, Wang; PMID 29401259, 31160784, 35271311]; RPS8 [HINT, Wang; PMID 23636399, 25901680, 25957688, 26155016, 27665925, 28723557, 28732596, 29143818, 29401259, 29875412, 31080011, 31160784, 32268098, 32680882, 32687489, 32744497, 32883864, 32908316, 32995777, 33009412, 33208940, 33289941, 33908345, 34516797, 35271311, 35489072, 35732735, 36259929, 36321656, 36951107, 37020024, 37733586, 37802027, 37992713, 38227611, 38287194, 38641729]

Intercellular roles and location: ecm, intracellular
NetPath pathways: Tumor necrosis factor (TNF) alpha